Glycolysis in Cyanothece sp. (strain PCC 7425 / ATCC 29141)

Class: Carbohydrate degradation

Sub-pathway: D-glyceraldehyde 3-phosphate and glycerone phosphate from D-glucose
Step 2 of 4: Glucose-6-phosphate isomerase, gene pgi (Cyan7425_0747), UniProt B8HVV6, EC 5.3.1.9
  alpha-D-glucose 6-phosphate = beta-D-fructose 6-phosphate [RHEA:11816]
  Location: Cytoplasm
  Function: Catalyzes the reversible isomerization of glucose-6-phosphate to fructose-6-phosphate.
  Evidence for the pathway: by sequence model

Sub-pathway: pyruvate from D-glyceraldehyde 3-phosphate
Step 2 of 5: Phosphoglycerate kinase, gene pgk (Cyan7425_0958), UniProt B8HXQ5, EC 2.7.2.3
  (2R)-3-phosphoglycerate + ATP = (2R)-3-phospho-glyceroyl phosphate + ADP [RHEA:14801]
  Location: Cytoplasm
  Evidence for the pathway: by sequence model
Step 3 of 5: 2,3-bisphosphoglycerate-independent phosphoglycerate mutase, gene gpmI (Cyan7425_4040), UniProt B8HVP2, EC 5.4.2.12
  (2R)-2-phosphoglycerate = (2R)-3-phosphoglycerate [RHEA:15901]
  Cofactors: Mn(2+)
  Evidence for the pathway: by sequence model
Step 4 of 5: Enolase, gene eno (Cyan7425_3486), UniProt B8HQY9, EC 4.2.1.11
  (2R)-2-phosphoglycerate = phosphoenolpyruvate + H2O [RHEA:10164]
  Cofactors: Mg(2+)
  Location: Cytoplasm. Secreted. Cell surface
  Function: Catalyzes the reversible conversion of 2-phosphoglycerate (2-PG) into phosphoenolpyruvate (PEP). It is essential for the degradation of carbohydrates via glycolysis.
  Evidence for the pathway: by sequence model
